Pathway figure: MAPK signaling to the translational machinery
Paper: Regulation of mRNA Translation by Signaling Pathways. Philippe P. Roux, et al. Cold Spring Harb Perspect Biol. 2012 Nov;4(11):a012252. PMC3536343, Figure 4
Possible Homo sapiens genes, matched automatically to the figure's text: EIF4E, EIF4B, PDK1, RPS6, TSC2, EEF2K, TSC1, RHEB, EEF2, DEPTOR

Caption: Schematic representation of MAPK signaling to the translational machinery. The Ras/ERK (green) and p38MAPK (champagne) pathways impinge at different levels on the translational machinery. Although Ras/ERK signaling stimulates the activity of both RSK (green) and MNK (orange), the latter is also responsive to agonists of the p38MAPK pathway. MNK interacts with eIF4G and on activation phosphorylates eIF4E (orange) at Ser209, a site that increases its oncogenic potential and facilitates the translation of specific mRNAs. Following stimulation of the Ras/ERK pathway, activated RSK phosphorylates rpS6, eIF4B, and eEF2K (green), which are important translational regulators. RSK also participates in the regulation of mTORC1 by inhibiting TSC2 (red) and Deptor (yellow), which are negative regulators of mTORC1. ERK and RSK regulate LKB1-dependent (purple) and -independent phosphorylation of Raptor (pink), resulting in increased mTORC1 signaling. ERK and RSK also collaborate in the regulation of ribosome biogenesis by promoting TIF-1A phosphorylation (green). T bars represent inhibitory signals, whereas arrows indicate stimulatory signals. Abbreviations and detailed explanations are provided in the text.
